Causal activity model. Organism: Homo sapiens.

1. protein binding, enabled by TAF15 [PMID 27378374]
   input: FUS [PMID 27378374]

2. protein binding, enabled by FUS [PMID 27378374]
   input: TAF15 [PMID 27378374]

Gene products: FUS, TAF15

Model: Model PMID:27378374involving TAF15 Hsap LN